Reaction: Acids (MNXM491038) + D-Amino-Acids (MNXM507461) = N-ACYL-D-AMINO-ACID (MNXM736208) + H2O (WATER)
Not balanced or not checked.

The same reaction in each source database:
- ModelSEED: H2O + N-ACYL-D-AMINO-ACID = Acids + D-Amino-Acids

Names: N-acyl-D-amino-acid deacylase; 3.5.1.81-RXN.c; D-aminoacylase; N-acyl-D-amino acid amidohydrolase
EC numbers: 3.5.1.81 (N-acyl-D-amino-acid deacylase)
Source identifiers: ModelSEED rxn18171
MetaNetX MNXR174504
